Rxra: innate immunity interactions
Curated in InnateDB. Organism: Mus musculus.

- Rxra interacts with Ccl6 (transcriptional regulation; Ccl6 dna). chromatin immunoprecipitation assay, macrophage, peritoneal macrophage, PMID 20498053
- Rxra interacts with Ccl9 (transcriptional regulation; Ccl9 dna). chromatin immunoprecipitation assay, macrophage, peritoneal macrophage, PMID 20498053
- Rxra interacts with Cyp3a13 (physical association; Cyp3a13 dna). chromatin immunoprecipitation assays, macrophage, bone marrow, PMID 17074929
- Rxra interacts with Hdac1 (physical association). chromatin immunoprecipitation assays, macrophage, bone marrow, PMID 17074929
- Rxra interacts with Hes1 (physical association; Hes1 dna). chromatin immunoprecipitation assays, macrophage, bone marrow, PMID 17074929
- Rxra interacts with Rorc (transcriptional regulation; Rorc dna). chromatin immunoprecipitation assay, embryo, PMID 24670648
- Rxra interacts with Tal1 (physical association; Rxra dna). chromatin immunoprecipitation assay, hematopoietic progenitor cell, hematopoietic cell line, PMID 19346495
- Rxra physically interacts with Relb (physical interaction). chromatin immunoprecipitation assays, dendritic cell, spleen, PMID 16239345
- SMARCD3 physically interacts with Rxra (physical interaction). pull down, PMID 14701856